Pathway figure: HA35 enriches signaling pathways involved in growth and antioxidant response in the developing murine intestine
Paper: Network-Based Bioinformatics Highlights Broad Importance of Human Milk Hyaluronan. Kathryn Y. Burge, et al. Int J Mol Sci. 2024 Dec;25(23). PMC11641400, F3
Text mining of the figure suggests these Homo sapiens genes: UBE2F, SUMO1, MDM2, RPS27A, KRAS, UBA3, UBE2B, MTOR, TP53

Caption: HA35 enriches signaling pathways involved in growth and antioxidant response in the developing murine intestine. (A) Largest PPI subnetwork demonstrating upregulated (red) and downregulated (blue) genes in HA35-treated pups compared with controls; (B) Top eight hub genes identified through CytoHubba (red = strongest associations); (C) ClueGO pie chart of GO term functional enrichment (% terms/group); ** FDR-adjusted p < 0.01; (D) ClueGO functional network (light pink: KEAP1-NFE2L2 pathway [44%]; red: mTOR signaling pathway [20%]; magenta: oncogene-induced senescence [20%]). Abbreviations: HA35: hyaluronic acid 35 kDa; PPI: protein–protein interaction; GO: gene ontology; FDR: false discovery rate; KEAP1-NFE2L2: kelch-like ECH-associated protein 1-nuclear factor erythroid 2-like 2; mTOR: mechanistic target of rapamycin; Ube2f: ubiquitin conjugating enzyme E2 F; Sumo1: small ubiquitin like modifier 1; Mdm2: mouse double minute 2; Hif1α: hypoxia inducible factor alpha; Rps27a: ribosomal protein S27a; Uba3: ubiquitin like modifier activating enzyme 3
